Disease: diabetes mellitus
Species: Mus musculus
Database: PhosphoSitePlus disease-associated sites

Proteins with increased modification (1):
- Ubtf (upstream binding transcription factor, RNA polymerase I): S389-p increased; PMID 20943765

Proteins with decreased modification (3):
- Fscn1 (fascin actin-bundling protein 1): S39-p decreased (patients with diabetic nephropathy); PMID 28855604
- Cryaa (crystallin, alpha A): S171-p decreased; PMID 29467334
- Nfe2l2 (nuclear factor, erythroid derived 2, like 2): S40-p decreased; PMID 24967692
